# GcvA regulon

Organism: Shewanella pealeana ATCC 700345
Source: RegPrecise 3
Regulator type: Transcription factor
Regulation mode: activator (repressor)
Size: 12 genes in 7 operons
Method: comparative genomics reconstruction; positions are relative to the first gene's start codon

Regulated operons:
Operon gcvA-SO1534
  Site: ATTAGAAAAACTAAT at -38 (score 5.6)
  gcvA (Spea_2984): Glycine cleavage system transcriptional activator GcvA
  SO1534 (Spea_2983): Predicted hydrolase of the alpha/beta-hydrolase fold
Operon SO2753
  Site: ATAAGATTATCTAAT at -79 (score 5.3)
  SO2753 (Spea_2569): Prolyl endopeptidase (EC 3.4.21.26)
Operon sdaA
  Site: ATTAGATTATCTAAT at -232 (score 5.7)
  sdaA (Spea_1538): L-serine dehydratase 1 (EC 4.3.1.17)
Operon sdaC-sdaA2
  Site: ATTAGATTAACTAAT at -400 (score 5.6)
  sdaC (Spea_0771): Serine transporter
  sdaA2 (Spea_0772): L-serine dehydratase (EC 4.3.1.17)
Operon gcvT-gcvH-gcvP
  Site: ATGAGAAAAACTAAT at -233 (score 5.4)
  gcvT (Spea_3303): Aminomethyltransferase (glycine cleavage system T protein) (EC 2.1.2.10)
  gcvH (Spea_3302): Glycine cleavage system H protein
  gcvP (Spea_3301): Glycine dehydrogenase [decarboxylating] (glycine cleavage system P protein) (EC 1.4.4.2)
Operon kbl-tdh
  Site: ATTAGTTTAACTAAT at -147 (score 5.6)
  kbl (Spea_0107): 2-amino-3-ketobutyrate coenzyme A ligase (EC 2.3.1.29)
  tdh (Spea_0106): L-threonine 3-dehydrogenase (EC 1.1.1.103)
Operon SO3342
  Site: ATTAGAAAATGTAAT at -96 (score 5.1)
  SO3342 (Spea_1141): putative membrane protein

Biological process: Glycine metabolism
Effector: Glycine
Regulator family: LysR
Regulator locus tag: Spea_2984
Regulog: GcvA - Shewanellaceae
